nociceptin receptor
KEGG ortholog K04216
Symbol: OPRL1

Pathways:
- Neuroactive ligand-receptor interaction (map04080)
- Hormone signaling (map04081)
- Neuroactive ligand signaling (map04082)

Functional classification:
- KEGG Orthology (KO) > Brite Hierarchies > Protein families: signaling and cellular processes > G protein-coupled receptors
- G protein-coupled receptors > Rhodopsin family > Peptide > Opioid

Genes in model organisms:
- Homo sapiens (human): OPRL1
- Mus musculus (house mouse): Oprl1
- Rattus norvegicus (rat): Oprl1
- Danio rerio (zebrafish): oprl1, 556532

Cross-references:
- GO: 0001626

References:
- Mollereau C et al. ORL1, a novel member of the opioid receptor family. Cloning, functional expression and localization. FEBS Lett 341:33-8 (1994) PMID:8137918
